MIR577 (Homo sapiens): relations recorded in Comparative Toxicogenomics Database

MIR577 is affected by (S)-colchicine [PMID 35134991]; chromium(6+) [PMID 35101437].